2',3'-dialdehyde ATP
organism not stated, Comparative Toxicogenomics Database, MeSH C017199

Interactions in context:
- 2',3'-dialdehyde ATP binds to and results in decreased activity of P2RX7 protein (PMID 15258577, 15914640, 21320518)
